SynGO synapse annotation of Arhgef9
GO-CAM causal activity model. Organism: Rattus norvegicus.
Rationale: This publication assigns Collybistin immunoreactivity clearly to a subset of inhibitory synapses throughout the brain. Collybistin is an established interactor of Gephyrin, which was localized to the inhibitory postsynapse through immunogold as reviewed in 24552784. 10/2/2017 Pim Note: clusters of gephyrin, a postsynaptic protein, are used in this publication as a proxy for inh. synapses (see PMID:24552784). Fig.2: inh. (GABA) synapses in cerebellar ctx [rat] Fig.3: inh. (GABA) synapses in purkinje cells [mouse] Fig.4: various brain area's in brain [rat] Fig.5: colocalization with different GABA-A-R subunits in various brain area's, and with GlycRs in brainstem [rat] My final interpretation is that CB3 is present in the postsynaptic specialization (using gephyrin as a proxy) of GABA-ergic and Glycin-ergic synapses in the rodent brain (as also indicated by the Gundelfinger group).. Experimental description: This study was performed on adult (4-8 weeks old) Wistar rats (n=14) and C57BL/6J mice (n=5) of both sexes. 10/2/2017 Pim: anntotation against Rat approved.
Gene products: Arhgef9

Annotated activities:
1. activity of Arhgef9 [confocal microscopy, immunodetection assay, microscopy: PMID 21681748]
   occurs in: postsynaptic specialization (part of glycinergic synapse (part of brain)) [PMID 21681748]

2. activity of Arhgef9 [confocal microscopy, immunodetection assay, microscopy: PMID 21681748]
   occurs in: postsynaptic specialization (part of GABA-ergic synapse (part of brain)) [PMID 21681748]